Umeclidinium
KEGG drug group DG01253

Class
* Neuropsychiatric agent
* DG01491  Muscarinic cholinergic receptor antagonist
* Metabolizing enzyme substrate
* DG01644  CYP2D6 substrate

Members
* D10180  Umeclidinium (USAN)
* D10181  Umeclidinium bromide (JAN/USAN)  <JP/US>
